Reaction: glutathione disulfide + H(+) + Protein-Dithiols = 2 glutathione + Protein-Disulfides
Mass and charge balanced.
Compounds:
- glutathione disulfide (MNXM1371191; chebi:58297), C20H30N6O12S2, charge -2, SMILES [NH3+][C@@H](CCC(=O)N[C@@H](CSSC[C@H](NC(=O)CC[C@H]([NH3+])C(=O)[O-])C(=O)NCC(=O)[O-])C(=O)NCC(=O)[O-])C(=O)[O-]
- H(+) (MNXM1; mnx:PROTON), H, charge 1, SMILES [H+]
- Protein-Dithiols (MNXM680849; seedM:cpd27931), C10H14N4O4S2*4, charge 0, SMILES [*][NH2+][C@@H](C[S-])C(=O)N[C@@H]([*])C(=O)N[C@@H]([*])C(=O)N[C@@H](CS)C([*])=O
- glutathione (MNXM490899; chebi:57925), C10H16N3O6S, charge -1, SMILES [NH3+][C@@H](CCC(=O)N[C@@H](CS)C(=O)NCC(=O)[O-])C(=O)[O-]
- Protein-Disulfides (MNXM680848; seedM:cpd27930), C10H13N4O4S2*4, charge 1, SMILES [*][NH2+][C@H]1CSSC[C@@H](C([*])=O)NC(=O)[C@H]([*])NC(=O)[C@H]([*])NC1=O

The same reaction in each source database:
- ModelSEED: 2 GSH + Protein-Disulfides = Oxidized glutathione + Protein-Dithiols

Names: protein-disulfide reductase (glutathione); GSH-insulin transhydrogenase; PRODISULFREDUCT-RXN.c; glutathione-insulin transhydrogenase; glutathione-protein disulfide oxidoreductase; glutathione:protein-disulfide oxidoreductase; insulin reductase; protein disulfide reductase (glutathione); protein disulfide transhydrogenase; protein-disulfide interchange enzyme; protein-disulfide isomerase/oxidoreductase; reductase, protein disulfide (glutathione); thiol-protein disulphide oxidoreductase; thiol:protein-disulfide oxidoreductase
EC numbers: 1.8.4.2 (protein-disulfide reductase (glutathione))
Source identifiers: ModelSEED rxn20613
MetaNetX MNXR175663
